LHX1 (LIM homeobox 1)
Signalling relations curated in SPIKE. Organism: Homo sapiens.

Interacts with: LHX3 [PMID 9452425]; FOXA2 [PMID 12642491]; CSNK2B (IP) [PMID 16713569]